K-12 lipopolysaccharide
Homo sapiens, Comparative Toxicogenomics Database, MeSH C114999

K-12 lipopolysaccharide results in increased secretion of protein:
- CXCL10 (PMID 17404311)

K-12 lipopolysaccharide results in increased expression of mRNA:
- IL1B (PMID 17404311)

Interactions in context:
- [Adjuvants, Immunologic co-treated with K-12 lipopolysaccharide] results in increased activity of and results in increased cleavage of CASP1 protein (PMID 17404311)
- [Adjuvants, Immunologic co-treated with K-12 lipopolysaccharide] results in increased secretion of CASP1 protein modified form (PMID 17404311)
- [Alum Compounds co-treated with K-12 lipopolysaccharide] results in increased activity of and results in increased cleavage of CASP1 protein (PMID 17404311)
- [Alum Compounds co-treated with K-12 lipopolysaccharide] results in increased secretion of CASP1 protein modified form (PMID 17404311)
- [aluminum phosphate co-treated with K-12 lipopolysaccharide] results in increased activity of and results in increased cleavage of CASP1 protein (PMID 17404311)
- [aluminum phosphate co-treated with K-12 lipopolysaccharide] results in increased secretion of CASP1 protein modified form (PMID 17404311)
- CASP1 protein affects the reaction [[Adjuvants, Immunologic co-treated with K-12 lipopolysaccharide] results in increased secretion of IL18 protein] (PMID 17404311)
- CASP1 protein affects the reaction [[Alum Compounds co-treated with K-12 lipopolysaccharide] results in increased secretion of IL18 protein] (PMID 17404311)
- CASP1 protein affects the reaction [[K-12 lipopolysaccharide co-treated with Alum Compounds] results in increased secretion of IL10 protein] (PMID 17404311)
- Adjuvants, Immunologic inhibits the reaction [K-12 lipopolysaccharide results in increased secretion of CXCL10 protein] (PMID 17404311)
- Alum Compounds inhibits the reaction [K-12 lipopolysaccharide results in increased secretion of CXCL10 protein] (PMID 17404311)
- [Aluminum Hydroxide co-treated with Magnesium Hydroxide] inhibits the reaction [K-12 lipopolysaccharide results in increased secretion of CXCL10 protein] (PMID 17404311)
- [K-12 lipopolysaccharide binds to and results in increased activity of TLR4 protein] which results in increased secretion of IL10 protein (PMID 23266719)
- [K-12 lipopolysaccharide co-treated with Alum Compounds] results in increased secretion of IL10 protein (PMID 17404311)
- [Adenosine Triphosphate co-treated with K-12 lipopolysaccharide] results in increased secretion of IL18 protein (PMID 17404311)
- [Adjuvants, Immunologic co-treated with K-12 lipopolysaccharide] results in increased secretion of IL18 protein (PMID 17404311)
- [Alum Compounds co-treated with K-12 lipopolysaccharide] results in increased secretion of IL18 protein (PMID 17404311)
- [aluminum phosphate co-treated with K-12 lipopolysaccharide] results in increased secretion of IL18 protein (PMID 17404311)
- [Acetylmuramyl-Alanyl-Isoglutamine co-treated with K-12 lipopolysaccharide] results in increased secretion of IL1B protein modified form (PMID 17404311)
- [Adenosine Triphosphate co-treated with K-12 lipopolysaccharide] results in increased secretion of IL1B protein modified form (PMID 17404311)
- [Adjuvants, Immunologic co-treated with K-12 lipopolysaccharide] results in increased secretion of IL1B protein modified form (PMID 17404311)
- [Alum Compounds co-treated with K-12 lipopolysaccharide] results in increased secretion of IL1B protein modified form (PMID 17404311)
- [[Aluminum Hydroxide co-treated with Magnesium Hydroxide] co-treated with K-12 lipopolysaccharide] results in increased secretion of IL1B protein modified form (PMID 17404311)
- [aluminum phosphate co-treated with K-12 lipopolysaccharide] results in increased secretion of IL1B protein modified form (PMID 17404311)
- Cytochalasin B inhibits the reaction [[Alum Compounds co-treated with K-12 lipopolysaccharide] results in increased secretion of IL1B protein modified form] (PMID 17404311)
- [K-12 lipopolysaccharide binds to and results in increased activity of TLR4 protein] which results in increased secretion of IL6 protein (PMID 23266719)
- Nanotubes, Carbon promotes the reaction [[K-12 lipopolysaccharide binds to and results in increased activity of TLR4 protein] which results in increased secretion of IL6 protein] (PMID 23266719)
- [K-12 lipopolysaccharide binds to and results in increased activity of TLR4 protein] which results in increased secretion of TNF protein (PMID 23266719)
- Nanotubes, Carbon promotes the reaction [[K-12 lipopolysaccharide binds to and results in increased activity of TLR4 protein] which results in increased secretion of TNF protein] (PMID 23266719)
